Pathway figure: IL-1A and IL-1B synthesis and signal transduction pathway
Paper: Role of Cytokines in Intervertebral Disc Degeneration: Pain and Disc-content. Makarand V. Risbud, et al. Nat Rev Rheumatol. ;10(1):44-56. PMC4151534, F2
Automatic matches of the figure's words to Homo sapiens gene names (unchecked): IL1R2, MYD88, IRAK4, IRAK1, TRAF6, IK, IL1B

Caption: IL-1α and IL-1β synthesis and signal transduction pathway. IL-1α and -β are synthesized as precursor proteins (pro-IL-1, pro-IL-1β) which then undergo proteolytic cleavage by either calpain or caspase-1 to produce the mature active forms, mIL-1α and mIL-β respectively. While pro-IL-1β is biologically inactive, myristoylated membrane associated pro-IL-1α can signal through the IL-1R to initiate cell-to-cell signaling. In addition, nuclear translocation of pro-IL-1α or the cleaved N-terminal pro-peptide that retains its nuclear localization sequence (NLS), elicits biological functions. Pro-IL-1α, mIL-1α and mIL-β all bind to IL-1RI, which recruits the IL-1 receptor accessory protein (IL-1RAcP) as a co-receptor. The receptor complex recruits two adaptor proteins, the myeloid differentiation primary response gene 88 (MYD88) and interleukin-1 receptor-activated protein kinase (IRAK). Sequential phosphorylation of IRAK4, IRAK1, IRAK2 and lastly TRAF6, an E3 ubiquitin ligase, results in polyubiquitination of signaling molecules, such as TGF-β-activated protein kinase (TAK-1) at K63. This modification allows for the association of TAK-1 with TRAF6 and subsequent activation of many signaling proteins: JNK, p38 and ERK1/2 as well as transcription factors: NF-κB and AP-1 which control expression of a number of inflammatory and catabolic genes. Signaling through IL-1 receptor complex is modulated by inhibitory actions of IL-1RII, sIL-1RII, sIL-1RAcP as well as IL-1 family member, IL-1 receptor antagonist (IL-1Ra).
